Deubiquitination of RAD51 by UCHL3 promotes association between BRA2 and RAD51 and formation of nucleoprotein filaments during homologous recombination-mediated repair of DSBs (Human).
GO-CAM causal activity model. Organism: Homo sapiens.
Gene products: ATM, BRCA2, RAD51, UCHL3

Activities in causal order:
1. protein serine/threonine kinase activity, enabled by ATM [PMID 27941124]
   input: UCHL3 [PMID 27941124]
   part of: positive regulation of double-strand break repair via homologous recombination [PMID 27941124]
   directly positively regulates (+) step 2 (UCHL3 cysteine-type deubiquitinase activity) [PMID 27941124]
2. cysteine-type deubiquitinase activity, enabled by UCHL3 [PMID 27941124]
   input: RAD51 [PMID 27941124]
   part of: positive regulation of double-strand break repair via homologous recombination [PMID 27941124]
   directly positively regulates (+) step 3 (BRCA2 protein-macromolecule adaptor activity) [PMID 27941124]
3. protein-macromolecule adaptor activity, enabled by BRCA2 [PMID 37499663]
   input: RAD51 [PMID 37499663]
   occurs in: site of double-strand break [PMID 37499663]
   part of: DNA recombinase assembly (part of double-strand break repair via homologous recombination) [PMID 37499663]
   directly positively regulates (+) step 4 (RAD51 DNA strand exchange activity) [PMID 37499663]
4. DNA strand exchange activity, enabled by RAD51 [PMID 18417535]
   occurs in: site of double-strand break [PMID 27797818]
   part of: replication fork processing (part of double-strand break repair via homologous recombination) [PMID 18417535]